A drug

## Properties
- Formula: C7H14N4
- Exact mass: 154.1218
- Mol weight: 154.21

## Efficacy
- Antihypertensive

This drug is Guancydine (USAN).
KEGG drug D04378

## Comment
- Guanidine derivative

## Cross-references
- CAS: 1113-10-6
- PubChem: 47206276
- LigandBox: D04378
- J-GLOBAL: J9.484F
